MNXR144782: generic udp-polysaccharide of lps assembly

Reaction: 67 UDP (MNXM1102128) + 166 GDP (MNXM1103285) + 167 dTDP (MNXM152) + 100 generic udp-polysaccharide (MNXM8647) = 166 GDP-alpha-D-mannose (MNXM1104188) + 167 dTDP-beta-L-rhamnose (MNXM1106112) + 167 UDP-alpha-D-glucose (MNXM1364019)
Not balanced or not checked.

The same reaction in each source database:
- ModelSEED rxn12335 (generic udp-polysaccharide of lps assembly; UDP-POLYSACCH_LPS-ASSEMBLY-RXN): 1.67 UDP-glucose + 1.66 GDP-mannose + 1.67 dTDP-rhamnose = 0.67 UDP + 1.66 GDP + 1.67 dTDP + generic udp-polysaccharide
